tle5 (ZFIN:ZDB-GENE-040426-1409)
GO-CAM causal activity model. Organism: Danio rerio.

Annotated activities:
- tle5 acts causally upstream of or within dorsal/ventral axis specification [direct assay: PMID 23840876]